EC 4.1.1.32: phosphoenolpyruvate carboxykinase (GTP) (BRENDA) (part 4 of 4)
Reaction: GTP + oxaloacetate = GDP + phosphoenolpyruvate + CO2

Protein in Sus scrofa: studied in [Hidalgo 2016]
Substrates and products in Sus scrofa: GDP + phosphoenolpyruvate + CO2 <=> GTP + oxaloacetate [Hidalgo 2016]; GTP + oxaloacetate <=> GDP + phosphoenolpyruvate + CO2 [Hidalgo 2016]
Inhibitors (-) in Sus scrofa: 3-Mercaptopicolinic acid [Hidalgo 2016]; N'1-([5-[1-methyl-5-(trifluoromethyl)-1H-pyrazol-3-yl]-2-thienyl]methylidene)-2,4-dichlorobenzene-1-carbohydrazide (compound exhibits significantly different inhibitory effects on wild-type and natural variant M139L, it enhances threefold the apparent Km value for GTP in wild-type, and reduces Km value for M139L from 99 to 69 microM) [Hidalgo 2016]
Ki in Sus scrofa: 0.016 mM for 3-Mercaptopicolinic acid (wild-type, substrate phosphoenolpyruvate, pH 7.4, temperature not specified in the publication) [Hidalgo 2016]; 0.018 mM for 3-Mercaptopicolinic acid (wild-type, substrate oxaloacetate, pH 7.4, temperature not specified in the publication) [Hidalgo 2016]; 0.019 mM for 3-Mercaptopicolinic acid (mutant M139L, substrate phosphoenolpyruvate, pH 7.4, temperature not specified in the publication) [Hidalgo 2016]; 0.029 mM for 3-Mercaptopicolinic acid (mutant M139L, substrate oxaloacetate, pH 7.4, temperature not specified in the publication) [Hidalgo 2016]; 0.045 mM for 3-Mercaptopicolinic acid (mutant M139L, substrate GDP, pH 7.4, temperature not specified in the publication) [Hidalgo 2016]; 0.045 mM for 3-Mercaptopicolinic acid (wild-type, substrate GDP, pH 7.4, temperature not specified in the publication) [Hidalgo 2016]; 0.273 mM for 3-Mercaptopicolinic acid (wild-type, substrate GTP, pH 7.4, temperature not specified in the publication) [Hidalgo 2016]; 0.873 mM for 3-Mercaptopicolinic acid (mutant M139L, substrate GTP, pH 7.4, temperature not specified in the publication) [Hidalgo 2016]
IC50 in Sus scrofa: 0.065 mM for 3-Mercaptopicolinic acid (wild-type, pH 7.4, temperature not specified in the publication) [Hidalgo 2016]
Localisation in Sus scrofa: cytosol [Hidalgo 2016]
Variants in Sus scrofa: M139L (natural variant, leading to different kinetic properties) [Hidalgo 2016]

Protein in Anaerobiospirillum succiniciproducens: studied in [Jabalquinto 2002]
Natural substrates and products in Anaerobiospirillum succiniciproducens: GTP + oxaloacetate -> GDP + phosphoenolpyruvate + CO2 (decarboxylation of oxaloacetate is the physiological important reaction) [Jabalquinto 2002]
Substrates and products in Anaerobiospirillum succiniciproducens: GTP + oxaloacetate <=> GDP + phosphoenolpyruvate + CO2 (role of His-225 and Asp-263 in phosphoenolpyruvate binding) [Jabalquinto 2002]
Metals and ions in Anaerobiospirillum succiniciproducens: Mn2+ (enzyme-bound, role of His-225 and Asp-263 in Mn2+ binding, Asp-262 and Thr-249 are also part of the metal binding sites) [Jabalquinto 2002]
KM in Anaerobiospirillum succiniciproducens: 0.28 mM for oxaloacetate (pH 7.5, 30°C, D262N mutant) [Jabalquinto 2002]; 0.42 mM for oxaloacetate (pH 7.5, 30°C, wild-type enzyme) [Jabalquinto 2002]; 1.3 mM for oxaloacetate (pH 7.5, 30°C, T249N mutant) [Jabalquinto 2002]; 2.5 mM for oxaloacetate (pH 7.5, 30°C, above, D263N and H225Q mutants) [Jabalquinto 2002]
Variants in Anaerobiospirillum succiniciproducens: D262N (active site mutant, 5times higher catalytic efficiency than wild-type enzyme) [Jabalquinto 2002]; D263N (increased Km-value for Mn2+ and phosphoenolpyruvate) [Jabalquinto 2002]; H225Q (active site mutant, increased Km-value for Mn2+ and phosphoenolpyruvate) [Jabalquinto 2002]; T249N (active site mutant) [Jabalquinto 2002]
pH optimum in Anaerobiospirillum succiniciproducens: 7.5 (assay at) [Jabalquinto 2002]
Temperature optimum in Anaerobiospirillum succiniciproducens: 30 °C (assay at) [Jabalquinto 2002]
Purification in Anaerobiospirillum succiniciproducens: recombinant wild-type and mutant enzyme [Jabalquinto 2002]

Protein in Ovis aries: studied in [Barns 1972]
Substrates and products in Ovis aries: GTP + oxaloacetate -> GDP + phosphoenolpyruvate + CO2 [Barns 1972]; Mn2+-dependent CO2-oxaloacetate exchange in absence of added nucleotide [Barns 1972]
Cofactors in Ovis aries: IDP (stimulates Mn2+-dependent CO2-oxaloacetate exchange) [Barns 1972]
Activators (+) in Ovis aries: ITP (stimulates Mn2+-dependent CO2-oxaloacetate exchange) [Barns 1972]
Specific activity in Ovis aries: 4.75 µmol/min/mg [Barns 1972]
Localisation in Ovis aries: mitochondrion [Barns 1972]
Source tissue in Ovis aries: kidney (cortex) [Barns 1972]
Subunits in Ovis aries: monomer (1 * 71000-72000, SDS-PAGE) [Barns 1972]
Molecular weight in Ovis aries: 50000 Da (gel filtration) [Barns 1972]
pH optimum in Ovis aries: 6.5 (carboxylation, with Mn2+) [Barns 1972]; 7.5 (carboxylation, with Mg2+) [Barns 1972]

Protein in Oryctolagus cuniculus: studied in [Gallwitz 1988]
Substrates and products in Oryctolagus cuniculus: GTP + oxaloacetate -> GDP + phosphoenolpyruvate + CO2 [Gallwitz 1988]
Specific activity in Oryctolagus cuniculus: 13.5 µmol/min/mg (mitochondrial enzyme) [Gallwitz 1988]; 14.5 µmol/min/mg (cytosolic enzyme) [Gallwitz 1988]
Source tissue in Oryctolagus cuniculus: liver [Gallwitz 1988]
Subunits in Oryctolagus cuniculus: monomer (1 * 65000, mitochondrial enzyme, SDS-PAGE) [Gallwitz 1988]
Molecular weight in Oryctolagus cuniculus: 56000 Da (mitochondrial enzyme, gel filtration) [Gallwitz 1988]; 65000 Da (cytosolic enzyme, gel filtration) [Gallwitz 1988]
Storage in Oryctolagus cuniculus: -15°C, mitochondrial enzyme, stable for several months [Gallwitz 1988]
Purification in Oryctolagus cuniculus: cytoslic and mitochondrial enzyme [Gallwitz 1988]

Protein in Bos taurus: Holstein cows, dairy cows [Agca 2002]
Natural substrates and products in Bos taurus: GTP + oxaloacetate -> GDP + phosphoenolpyruvate + CO2 (pace-setting enzyme in gluconeogenesis) [Agca 2002]
Substrates and products in Bos taurus: GTP + oxaloacetate -> GDP + phosphoenolpyruvate + CO2 [Agca 2002]
Metals and ions in Bos taurus: Mg2+ (sequence contains a putative Mg2+ binding domain) [Agca 2002]
Localisation in Bos taurus: cytosol (cytosolic and mitochondrial isoform of PEPCK, encoded by two different nuclear genes, expression of cytosolic PEPCK mRNA is transiently increased during early lactation) [Agca 2002]; mitochondrion (cytosolic and mitochondrial isoform of PEPCK, encoded by two different nuclear genes, transition to lactation do not alter the mitochondrial PEPCK expression) [Agca 2002]
Source tissue in Bos taurus: liver (of dairy cows during the transition to lactation) [Agca 2002]
Cloning in Bos taurus: cytosolic and mitochondrial isoform of PEPCK, encoded by two different nuclear genes, expression in Escherichia coli XL1-B, sequencing [Agca 2002]

Protein in Oncorhynchus mykiss: Q98T97 [Lansard 2009]
Substrates and products in Oncorhynchus mykiss: GTP + oxaloacetate -> GDP + phosphoenolpyruvate + CO2 [Lansard 2009]
Cofactors in Oncorhynchus mykiss: GTP [Lansard 2009]
Expression in Oncorhynchus mykiss: there is no effect of fish meal and fish oil substitution on hepatic levels of mitochondrial PEPCK mRNA [Lansard 2009]
Localisation in Oncorhynchus mykiss: mitochondrion [Lansard 2009]
Source tissue in Oncorhynchus mykiss: liver [Lansard 2009]
Names used in Oncorhynchus mykiss: PEPC [Lansard 2009]; phosphoenolpyruvate carboxykinase [Lansard 2009]

Protein in Mycobacterium tuberculosis: studied in [Liu 2006]
Substrates and products in Mycobacterium tuberculosis: GTP + oxaloacetate -> GDP + phosphoenolpyruvate + CO2 [Liu 2006]
Molecular weight in Mycobacterium tuberculosis: 72000 Da (SDS-PAGE) [Liu 2006]
Cloning in Mycobacterium tuberculosis: expressed in Escherichia coli HB101 cells [Liu 2006]
Purification in Mycobacterium tuberculosis: Superflow Ni2+-nitrilotriacetic acid-agarose chromatography [Liu 2006]
Names used in Mycobacterium tuberculosis: PEPCK [Liu 2006]

Protein in Mycolicibacterium smegmatis mc(2)155: pckG (Q9AGJ6) [Mukhopadhyay 2001]
Natural substrates and products in Mycolicibacterium smegmatis mc(2)155: GTP + oxaloacetate <=> GDP + phosphoenolpyruvate + CO2 (catalyzes the first committed step in gluconeogenesis, in vivo enzyme prefers the gluconeogenesis/glycerogenesis direction, i.e phosphoenolpyruvate formation, GDP is the more physiologically relevant nucleotide substrate than IDP) [Mukhopadhyay 2001]
Substrates and products in Mycolicibacterium smegmatis mc(2)155: GTP + oxaloacetate <=> GDP + phosphoenolpyruvate + CO2 (GTP-dependent, enzyme prefers the phosphoenolpyruvate synthesis direction) [Mukhopadhyay 2001]; ITP + oxaloacetate <=> IDP + phosphoenolpyruvate + CO2 [Mukhopadhyay 2001]; ADP is a very poor substrate in the reverse reaction [Mukhopadhyay 2001]

Protein in Acetivibrio thermocellus: studied in [Zhou 2013]
Natural substrates and products in Acetivibrio thermocellus: GDP + phosphoenolpyruvate + CO2 -> GTP + oxaloacetate [Zhou 2013]
Cofactors in Acetivibrio thermocellus: GDP [Zhou 2013]
Specific activity in Acetivibrio thermocellus: 4.14 µmol/min/mg (in 50 mM Tris-HCl (pH 8.0) and 5 mM dithiothreitol, at 55°C) [Zhou 2013]
Names used in Acetivibrio thermocellus: GDP-linked PEP carboxykinase [Zhou 2013]

Protein in Psammomys obesus: three groups of animals examined: high energy diet, high energy diet and exercising, and low energy diet, highest activity in the high energy fed group [Heled 2004]
Natural substrates and products in Psammomys obesus: GTP + oxaloacetate -> GDP + phosphoenolpyruvate + CO2 (first committed step of gluconeogenesis) [Heled 2004]
Substrates and products in Psammomys obesus: GTP + oxaloacetate -> GDP + phosphoenolpyruvate + CO2 [Heled 2004]
Source tissue in Psammomys obesus: liver [Heled 2004]

Protein in Saccharolobus solfataricus: pckG (Q97VS5) [Barry 2006]
Substrates and products in Saccharolobus solfataricus: GTP + oxaloacetate -> GDP + phosphoenolpyruvate + CO2 [Barry 2006]
Names used in Saccharolobus solfataricus: PEPCK [Barry 2006]; phosphoenolpyruvate carboxykinase [Barry 2006]

Protein in Digitaria sanguinalis / Enteropogon prieurii / Sporobolus africanus / Sporobolus maritimus: studied in [Christin 2009]
Source tissue in Digitaria sanguinalis / Enteropogon prieurii / Sporobolus africanus / Sporobolus maritimus: leaf [Christin 2009]
Names used in Digitaria sanguinalis / Enteropogon prieurii / Sporobolus africanus / Sporobolus maritimus: C4 phosphoenolpyruvate carboxykinase [Christin 2009]; PCK [Christin 2009]

Protein in Megathyrsus maximus: Q7XAU8 [Christin 2009]
Source tissue in Megathyrsus maximus: leaf [Christin 2009]
Names used in Megathyrsus maximus: C4 phosphoenolpyruvate carboxykinase [Christin 2009]; PCK [Christin 2009]

Protein in Euglena gracilis 1224-5/9: studied in [Pönsgen-Schmidt 1988]
Substrates and products in Euglena gracilis 1224-5/9: GDP + phosphoenolpyruvate + CO2 <=> GTP + oxaloacetate [Pönsgen-Schmidt 1988]; GTP + oxaloacetate -> GDP + phosphoenolpyruvate + CO2 [Pönsgen-Schmidt 1988]

Protein in Metazoa: studied in [Singla 1987]
Substrates and products in Metazoa: GTP + oxaloacetate -> GDP + phosphoenolpyruvate + CO2 [Singla 1987]

Protein in Saccharolobus solfataricus P2: pckG (Q97VS5) [Barry 2006]
Substrates and products in Saccharolobus solfataricus P2: GTP + oxaloacetate -> GDP + phosphoenolpyruvate + CO2 [Barry 2006]

Protein in Acetivibrio thermocellus DSM 1313: studied in [Zhou 2013]
Natural substrates and products in Acetivibrio thermocellus DSM 1313: GDP + phosphoenolpyruvate + CO2 -> GTP + oxaloacetate [Zhou 2013]

References:
[Barns 1972] Barns, R.J.; Keech, D.B. Sheep kidney phosphoenolpyruvate carboxylase. Purification and properties (1972), Biochim. Biophys. Acta, 276, 284-296.
[Gallwitz 1988] Gallwitz, W.E.; Jacoby, G.H.; Ray, P.D.; Lambeth, D.O. Purification and characterization of the isozymes of phosphoenolpyruvate carboxykinase from rabbit liver (1988), Biochim. Biophys. Acta, 964, 36-45.
[Pönsgen-Schmidt 1988] Pönsgen-Schmidt, E.; Schneider, T.; Hammer, U.; Betz, A. Comparison of phosphoenolpyruvate-carboxykinase from autotrophically and heterotrophically grown Euglena and its role during dark anaerobiosis (1988), Plant Physiol., 86, 457-462.
[Singla 1987] Singla, S.K. Nomenclature of phosphoenolpyruvate carboxykinase (1987), Biochem. J., 248, 623.
[Mukhopadhyay 2001] Mukhopadhyay, B.; Concar, E.M.; Wolfe, R.S. A GTP-dependent vertebrate-type phosphoenolpyruvate carboxykinase from Mycobacterium smegmatis (2001), J. Biol. Chem., 276, 16137-16145.
[Jabalquinto 2002] Jabalquinto, A.M.; Laivenieks, M.; Cabezas, M.; Zeikus, J.G.; Cardemil, E. The effect of active site mutations in the oxaloacetate decarboxylase and pyruvate kinase-like activities of Anaerobiospirillum succiniciproducens phosphoenolpyruvate carboxykinase (2002), J. Protein Chem., 21, 443-445.
[Agca 2002] Agca, C.; Greenfield, R.B.; Hartwell, J.R.; Donkin, S.S. Cloning and characterization of bovine cytosolic and mitochondrial PEPCK during transition to lactation (2002), Physiol. Genomics, 11, 53-63.
[Heled 2004] Heled, Y.; Shapiro, Y.; Shani, Y.; Moran, D.S.; Langzam, L.; Barash, V.; Sampson, S.R.; Meyerovitch, J. Physical exercise enhances hepatic insulin signaling and inhibits phosphoenolpyruvate carboxykinase activity in diabetes-prone Psammomys obesus (2004), Metabolism, 53, 836-841.
[Barry 2006] Barry, R.C.; Young, M.J.; Stedman, K.M.; Dratz, E.A. Proteomic mapping of the hyperthermophilic and acidophilic archaeon Sulfolobus solfataricus P2 (2006), Electrophoresis, 27, 2970-2983.
[Liu 2006] Liu, K.; Ba, X.; Yu, J.; Li, J.; Wei, Q.; Han, G.; Li, G.; Cui, Y. The phosphoenolpyruvate carboxykinase of Mycobacterium tuberculosis induces strong cell-mediated immune responses in mice (2006), Mol. Cell. Biochem., 288, 65-71.
[Christin 2009] Christin, P.A.; Petitpierre, B.; Salamin, N.; Buechi, L.; Besnard, G. Evolution of C(4) phosphoenolpyruvate carboxykinase in grasses, from genotype to phenotype (2009), Mol. Biol. Evol., 26, 357-365.
[Lansard 2009] Lansard, M.; Panserat, S.; Seiliez, I.; Polakof, S.; Plagnes-Juan, E.; Geurden, I.; Medale, F.; Kaushik, S.; Corraze, G.; Skiba-Cassy, S. Hepatic protein kinase B (Akt)-target of rapamycin (TOR)-signalling pathways and intermediary metabolism in rainbow trout (Oncorhynchus mykiss) are not significantly affected by feeding plant-based diets (2009), Br. J. Nutr., 102, 1564-1573.
[Zhou 2013] Zhou, J.; Olson, D.G.; Argyros, D.A.; Deng, Y.; van Gulik, W.M.; van Dijken, J.P.; Lynd, L.R. Atypical glycolysis in Clostridium thermocellum (2013), Appl. Environ. Microbiol., 79, 3000-3008.
[Hidalgo 2016] Hidalgo, J.; Latorre, P.; Carrodeguas, J.A.; Velazquez-Campoy, A.; Sancho, J.; Lopez-Buesa, P. Inhibition of pig phosphoenolpyruvate carboxykinase isoenzymes by 3-mercaptopicolinic acid and novel inhibitors (2016), PLoS ONE, 11, e0159002 .